# Aave_3515 regulon

Organism: Comamonas testosteroni KF-1
Source: RegPrecise 3
Regulator type: Transcription factor
Size: 4 genes in 2 operons
Method: comparative genomics reconstruction; positions are relative to the first gene's start codon

Regulated operons:
Operon Aave_3515
  Sites: AATTGTTGAACAATC at -160 (score 5.5); GTTTGCAGAACAAAT at -117 (score 3.2)
  Aave_3515 (CtesDRAFT_4488): Transcriptional regulator, GntR family
Operon COG3819-COG3817-pcp
  Site: GATTGTTCAACAATT at -147 (score 5.5)
  COG3819 (CtesDRAFT_4489): integral membrane protein
  COG3817 (CtesDRAFT_4490): integral membrane protein
  pcp (CtesDRAFT_4491): Pyrrolidone-carboxylate peptidase (EC 3.4.19.3)

Regulator family: GntR/Others
Regulator locus tag: CtesDRAFT_4488
Regulog: Aave_3515 - Comamonadaceae
